Periodic genes peaking at 60 to 69% of the cell cycle
Saccharomyces cerevisiae S288C, Cyclebase 3.0 (Santos et al. 2015, PMID:25378319)

Peak time is given as a percentage of the cycle, counted from cell division.

Parent terms: is a Cell-cycle periodic genes (top 600 by Cyclebase rank)

Genes (49):
- AAH1 (adenine deaminase): (rank 530, peak 64%)
- ACE2 (DNA-binding transcription factor ACE2): (rank 186, peak 65%)
- AFI1 (Afi1p): (rank 589, peak 65%)
- AIM20 (Aim20p): (rank 161, peak 63%)
- ALB1 (Alb1p): (rank 573, peak 65%)
- ALK1 (protein kinase ALK1): (rank 61, peak 63%)
- BUD4 (Bud4p): (rank 172, peak 65%)
- BUD8 (Bud8p): (rank 212, peak 63%)
- CDC5 (polo kinase CDC5): (rank 106, peak 66%)
- CLB1 (B-type cyclin CLB1): (rank 80, peak 64%)
- CLB2 (B-type cyclin CLB2): (rank 100, peak 66%)
- CMS1 (Cms1p): (rank 551, peak 67%)
- CYB5 (Cyb5p): (rank 577, peak 62%)
- DHR2 (RNA helicase): (rank 558, peak 64%)
- DPH1 (2-(3-amino-3-carboxypropyl)histidine synthase): (rank 595, peak 60%)
- ECM1 (Ecm1p): (rank 542, peak 68%)
- FET3 (ferroxidase FET3): (rank 393, peak 64%)
- FRK1 (protein kinase FRK1): (rank 173, peak 66%)
- GCV2 (glycine decarboxylase subunit P): (rank 407, peak 63%)
- HST3 (NAD-dependent histone deacetylase HST3): (rank 138, peak 68%)
- IRC8 (Irc8p): (rank 96, peak 68%)
- IST2 (Ist2p): (rank 268, peak 61%)
- JLP2 (Jlp2p): (rank 545, peak 61%)
- KIP2 (Kip2p): (rank 455, peak 65%)
- MRX12 (Mrx12p): (rank 361, peak 68%)
- NDE1 (NADH-ubiquinone reductase (H(+)-translocating) NDE1): (rank 538, peak 69%)
- NUF2 (kinetochore-associated Ndc80 complex subunit NUF2): (rank 228, peak 63%)
- OSW7 (Osw7p): (rank 586, peak 66%)
- PDR12 (ATP-binding cassette multidrug transporter PDR12): (rank 536, peak 63%)
- PDR5 (ATP-binding cassette multidrug transporter PDR5): (rank 247, peak 63%)
- RAS1 (Ras family GTPase RAS1): (rank 583, peak 68%)
- RPF2 (rRNA-binding ribosome biosynthesis protein RPF2): (rank 491, peak 68%)
- RRT14 (Rrt14p): (rank 591, peak 60%)
- SCW4 (putative family 17 glucosidase): (rank 301, peak 66%)
- SFG1 (Sfg1p): (rank 181, peak 66%)
- SHE2 (She2p): (rank 346, peak 69%)
- SML1 (ribonucleotide reductase inhibiting protein SML1): (rank 49, peak 61%)
- SRC1 (Src1p): (rank 14, peak 66%)
- SSO2 (syntaxin): (rank 504, peak 64%)
- SUR7 (Sur7p): (rank 110, peak 61%)
- SWI5 (DNA-binding transcription factor SWI5): (rank 112, peak 65%)
- TAO3 (Tao3p): (rank 379, peak 60%)
- TFC1 (transcription factor TFIIIC subunit TFC1): (rank 514, peak 60%)
- TRM11 (tRNA (guanine-N2-)-methyltransferase): (rank 363, peak 65%)
- UTP20 (Utp20p): (rank 405, peak 65%)
- WSC4 (Wsc4p): (rank 216, peak 69%)
- YBR138C (uncharacterized protein): (rank 207, peak 69%)
- YGR035C (uncharacterized protein): (rank 395, peak 66%)
- YOR105W (uncharacterized protein): (rank 548, peak 64%)
